MNXR180221: TR_met512_c_p

Reaction: N(6)-dimethylallyladenine (MNXM727256) [side 1] = N(6)-dimethylallyladenine (MNXM727256) [side 2]
Mass and charge balanced. Transport between compartments.

The same reaction in each source database:
- ModelSEED rxn32832 (TR_met512_c_p): N6-Dimethylallyladenine [inside] = N6-Dimethylallyladenine [outside]
- ModelSEED rxn32833 (TR_met512_c_r): N6-Dimethylallyladenine [inside] = N6-Dimethylallyladenine [outside]
- ModelSEED rxn32835 (TR_met512_c_v): N6-Dimethylallyladenine [inside] = N6-Dimethylallyladenine [outside]
